Lonp1 (MGI:MGI:1921392)
Organism: Mus musculus
Type: Gene Ontology causal activity model

Annotated activities:
- Lonp1 has ATP hydrolysis activity [direct assay: PMID 12657466]
- Lonp1 has ATP-dependent peptidase activity [direct assay: PMID 12657466]
- Lonp1 has PH domain binding [physical interaction: PMID 9813005]
- Lonp1 has insulin receptor substrate binding [physical interaction: PMID 9813005]
- Lonp1 has mitochondrial promoter sequence-specific DNA binding [direct assay: PMID 12657466]
- Lonp1 acts causally upstream of or within regulation of peptidyl-tyrosine phosphorylation (input Irs2) [direct assay: PMID 9813005]
- Lonp1 acts causally upstream of or within negative regulation of insulin receptor signaling pathway [direct assay: PMID 9813005]
- Lonp1 acts causally upstream of or within proteolysis [direct assay: PMID 12657466]
- Lonp1 has not mitochondrial promoter sequence-specific DNA binding [direct assay: PMID 12657466]
- Lonp1 has single-stranded DNA binding [direct assay: PMID 12657466]
Other statements:
- Lonp1 (located in mitochondrion (part of brain)) [high throughput direct assay: PMID 14651853]
- Lonp1 (located in mitochondrion (part of heart)) [high throughput direct assay: PMID 14651853]
- Lonp1 (located in mitochondrion (part of liver)) [high throughput direct assay: PMID 14651853]
- Lonp1 (located in mitochondrion (part of metanephros)) [high throughput direct assay: PMID 14651853]
- Lonp1 (located in mitochondrion) [direct assay: PMID 12657466]